Beta-galactosidase (gene GLB1, UniProt P16278, HMDBP00843); also called Acid beta-galactosidase, Elastin receptor 1, Lactase

Organism: Homo sapiens
Type: enzyme
EC: 3.2.1.23
Location: perinuclear region; Isoform 2:Cytoplasm
General function: Involved in hydrolase activity, hydrolyzing O-glycosyl compounds
Specific function: Cleaves beta-linked terminal galactosyl residues from gangliosides, glycoproteins, and glycosaminoglycans. Isoform 2 has no beta-galactosidase catalytic activity, but plays functional roles in the formation of extracellular elastic fibers (elastogenesis) and in the development of connective tissue. Seems to be identical to the elastin-binding protein (EBP), a major component of the non-integrin cell surface receptor expressed on fibroblasts, smooth muscle cells, chondroblasts, leukocytes, and certain cancer cell types. In elastin producing cells, associates with tropoelastin intracellularly and functions as a recycling molecular chaperone which facilitates the secretions of tropoelastin and its assembly into elastic fibers.
Domains: Glyco_hydro_35 (PF01301)

Reactions
reaction R01678 (experimental data)
beta-D-Galactosyl-(1->4)-beta-D-glucosyl-(1<->1)-ceramide + Water = beta-D-Glucosyl-(1<->1)-ceramide + beta-D-Galactose (experimental data; R03355)
D-Galactosyl-N-acetyl-D-galactosaminyl-(N-acetylneuraminyl)-D-galactosyl-D-glucosylceramide + Water = N-Acetyl-D-galactosaminyl-(N-acetylneuraminyl)-D-galactosyl-D-glucosylceramide + beta-D-Galactose (experimental data; R04633)
reaction R06010 (experimental data)
reaction R07807 (experimental data)
2-(3,4-dihydroxyphenyl)-5,7-dihydroxy-3-{[3,4,5-trihydroxy-6-(hydroxymethyl)oxan-2-yl]oxy}-4H-chromen-4-one = Quercetin (predicted data)

Associated metabolites
Alpha-Lactose; D-Galactose; Glycerol; LacCer(d18:1/16:0); D-Glucose; 3'-Ketolactose; 3-Keto-b-D-galactose; Phosphate; Water; alpha-D-Glucose; Galactan; Ganglioside GM1 (18:1/12:0); Ganglioside GM1 (18:1/9Z-18:1); Ganglioside GM1 (18:1/16:0); Ganglioside GM1 (18:1/18:0); Ganglioside GM1 (18:1/20:0); Ganglioside GM1 (18:1/22:0); Ganglioside GM1 (d18:1/24:1(15Z)); Ganglioside GM1 (d18:1/26:1(17Z))); Ganglioside GM1 (d18:1/26:0); Ganglioside GM1 (d18:1/24:0); Ganglioside GM1 (d18:1/25:0); LacCer(d18:1/12:0); LacCer(d18:1/24:1(15Z)); LacCer(d18:1/26:1(17Z)); LacCer(d18:1/26:0); LacCer(d18:1/25:0); Ganglioside GA2 (d18:1/12:0); Ganglioside GA2 (d18:1/9Z-18:1); Ganglioside GA2 (d18:1/16:0); Ganglioside GA2 (d18:1/18:0); Ganglioside GA2 (d18:1/20:0); Ganglioside GA2 (d18:1/22:0); Ganglioside GA2 (d18:1/24:1(15Z)); Ganglioside GA2 (d18:1/26:1(17Z)); Ganglioside GA2 (d18:1/26:0); Ganglioside GA2 (d18:1/24:0); Ganglioside GA2 (d18:1/25:0); Ganglioside GA1 (d18:1/12:0); Ganglioside GA1 (d18:1/9Z-18:1); Ganglioside GA1 (d18:1/16:0); Ganglioside GA1 (d18:1/18:0); Ganglioside GA1 (d18:1/20:0); Ganglioside GA1 (d18:1/22:0); Ganglioside GA1 (d18:1/24:1(15Z)); Ganglioside GA1 (d18:1/26:1(17Z)); Ganglioside GA1 (d18:1/26:0); Ganglioside GA1 (d18:1/24:0); Ganglioside GA1 (d18:1/25:0); Ganglioside GM2 (d18:1/12:0); Ganglioside GM2 (d18:1/9Z-18:1); Ganglioside GM2 (d18:1/16:0); Ganglioside GM2 (d18:1/18:0); Ganglioside GM2 (d18:1/22:0); Ganglioside GM2 (d18:1/24:1(15Z)); Ganglioside GM2 (d18:1/26:1(17Z)); Ganglioside GM2 (d18:1/26:0); Ganglioside GM2 (d18:1/24:0); Ganglioside GM2 (d18:1/25:0); GlcCer(d18:1/12:0); GlcCer(d18:1/9Z-18:1); GlcCer(d18:1/16:0); GlcCer(d18:1/18:0); GlcCer(d18:1/20:0); GlcCer(d18:1/22:0); GlcCer(d18:1/24:1(15Z)); GlcCer(d18:1/26:1(17Z)); GlcCer(d18:1/26:0); GlcCer(d18:1/25:0); Lactose 6-phosphate; beta-D-Galactose; Galactosylglycerol; beta-Lactose; Elastin

Pathways
Galactose metabolism (map00052); Glycosaminoglycan degradation (map00531); Glycosphingolipid biosynthesis - ganglio series (map00604); Lysosome (map04142); Other glycan degradation (map00511); sphingolipid metabolism

Gene Ontology
Biological process: keratan sulfate catabolic process; galactose catabolic process; glycosphingolipid metabolic process; carbohydrate metabolic process; phospholipid metabolic process
Cellular component: perinuclear region of cytoplasm; lysosomal lumen
Function: ion binding; hydrolase activity, hydrolyzing o-glycosyl compounds; cation binding; binding; catalytic activity; hydrolase activity; hydrolase activity, acting on glycosyl bonds
Molecular function: beta-galactosidase activity; cation binding; galactoside binding
Process: metabolic process; primary metabolic process; carbohydrate metabolic process

References
PMID 19159218, PMID 14702039, PMID 15489334, PMID 16641997, PMID 3143362, PMID 2511208, PMID 2111707, PMID 8383699, PMID 8922281, PMID 9497360, PMID 10571006, PMID 10841810, PMID 16263699, PMID 1928092, PMID 1909089, PMID 1907800, PMID 1487238, PMID 8213816, PMID 8198123, PMID 7586649, PMID 9203065, PMID 12393180, PMID 10338095, PMID 10839995, PMID 10737981, PMID 11511921, PMID 12644936, PMID 15365997, PMID 15714521, PMID 15791924, PMID 15986423, PMID 16941474, PMID 16538002, PMID 17309651, PMID 17661814, PMID 19472408